Type II PIP kinases (1-phosphatidylinositol-5-phosphate 4-kinase family)
Class: enzyme

Members:
phosphatidylinositol-5-phosphate 4-kinase type 2 alpha: PIP4K2A (phosphatidylinositol-5-phosphate 4-kinase type 2 alpha)
phosphatidylinositol-5-phosphate 4-kinase type 2 beta: PIP4K2B (phosphatidylinositol-5-phosphate 4-kinase type 2 beta)
phosphatidylinositol-5-phosphate 4-kinase type 2 gamma: PIP4K2C (phosphatidylinositol-5-phosphate 4-kinase type 2 gamma)